arginine--tRNA ligase
Rhea reaction RHEA:20301 (part 1 of 3)

Enzyme classification: EC 6.1.1.19, arginine--tRNA ligase
Equation: tRNA(Arg) + L-arginine + ATP = L-arginyl-tRNA(Arg) + AMP + diphosphate
Left side:
- tRNA(Arg): GENERIC:9658; reactive part AMP 3'-end residue (CHEBI:78442)
- L-arginine [L-argininium(1+)]: CHEBI:32682; formula C6H15N4O2, charge 1; SMILES NC(=[NH2+])NCCC[C@H]([NH3+])C(=O)[O-]
- ATP [ATP(4−)]: CHEBI:30616; formula C10H12N5O13P3, charge -4; SMILES Nc1ncnc2c1ncn2[C@@H]1O[C@H](COP(=O)([O-])OP(=O)([O-])OP(=O)([O-])[O-])[C@@H](O)[C@H]1O
Right side:
- L-arginyl-tRNA(Arg): GENERIC:9673; reactive part 3'-(L-arginyl)adenylyl group (CHEBI:78513)
- AMP [adenosine 5'-monophosphate(2−)]: CHEBI:456215; formula C10H12N5O7P, charge -2; SMILES Nc1ncnc2c1ncn2[C@@H]1O[C@H](COP(=O)([O-])[O-])[C@@H](O)[C@H]1O
- diphosphate [diphosphate(3−)]: CHEBI:33019; formula HO7P2, charge -3; SMILES O=P([O-])([O-])OP(=O)([O-])O
Reaction SMILES (left to right): *P(=O)([O-])OC[C@H]1O[C@@H](N2C=NC3=C(N)N=CN=C32)[C@H](O)[C@@H]1O.NC(=[NH2+])NCCC[C@H]([NH3+])C(=O)[O-].NC1=NC=NC2=C1N=CN2[C@@H]1O[C@H](COP(=O)([O-])OP(=O)([O-])OP(=O)([O-])[O-])[C@@H](O)[C@H]1O>>*P(=O)([O-])OC[C@H]1O[C@@H](N2C=NC3=C2N=CN=C3N)[C@H](O)[C@@H]1OC(=O)[C@@H]([NH3+])CCCNC(N)=[NH2+].NC1=NC=NC2=C1N=CN2[C@@H]1O[C@H](COP(=O)([O-])[O-])[C@@H](O)[C@H]1O.O=P([O-])([O-])OP(=O)([O-])O
Status: approved, chemically balanced.
Gene Ontology function: GO:0004814 arginine-tRNA ligase activity
Cross-references: EcoCyc ARGININE--TRNA-LIGASE-RXN; MetaCyc ARGININE--TRNA-LIGASE-RXN; KEGG R03646

Enzymes curated in Swiss-Prot (743 proteins, 733 organisms):
- Homo sapiens (Human): RARS1, Arginine--tRNA ligase, cytoplasmic (P54136; experimental; PMID:16055448, PMID:25288775); RARS2, Probable arginine--tRNA ligase, mitochondrial (Q5T160; experimental; PMID:17847012)
- Mus musculus (Mouse): Rars2, Probable arginine--tRNA ligase, mitochondrial (Q3U186; by similarity); Rars1, Arginine--tRNA ligase, cytoplasmic (Q9D0I9; experimental; PMID:12060739)
- Acanthamoeba polyphaga mimivirus (APMV): RARS, Arginine--tRNA ligase (Q5UQ59)
- Acetivibrio thermocellus (strain ATCC 27405 / DSM 1237 / JCM 9322 / NBRC 103400 / NCIMB 10682 / NRRL B-4536 / VPI 7372) (Clostridium thermocellum): argS, Arginine--tRNA ligase (A3DGS4; by sequence model)
- Acidithiobacillus ferrooxidans (strain ATCC 23270 / DSM 14882 / CIP 104768 / NCIMB 8455) (Ferrobacillus ferrooxidans (strain ATCC 23270)): argS, Arginine--tRNA ligase (B7J3R6; by sequence model)
- Acidithiobacillus ferrooxidans (strain ATCC 53993 / BNL-5-31) (Leptospirillum ferrooxidans (ATCC 53993)): argS, Arginine--tRNA ligase (B5EL87; by sequence model)
- Acidovorax ebreus (strain TPSY) (Diaphorobacter sp. (strain TPSY)): argS, Arginine--tRNA ligase (B9MBD2; by sequence model)
- Acinetobacter baumannii (strain AB0057): argS, Arginine--tRNA ligase (B7I1U9; by sequence model)
- Acinetobacter baumannii (strain AB307-0294): argS, Arginine--tRNA ligase (B7H2A9; by sequence model)
- Acinetobacter baumannii (strain ACICU): argS, Arginine--tRNA ligase (B2I0Y7; by sequence model)
- Acinetobacter baumannii (strain AYE): argS, Arginine--tRNA ligase (B0VBN5; by sequence model)
- Acinetobacter baumannii (strain SDF): argS, Arginine--tRNA ligase (B0VNJ1; by sequence model)
- Acinetobacter baylyi (strain ATCC 33305 / BD413 / ADP1): argS, Arginine--tRNA ligase (Q6FFM0; by sequence model)
- Actinobacillus succinogenes (strain ATCC 55618 / DSM 22257 / CCUG 43843 / 130Z): argS, Arginine--tRNA ligase (A6VNB3; by sequence model)
- Aeropyrum pernix (strain ATCC 700893 / DSM 11879 / JCM 9820 / NBRC 100138 / K1): argS, Arginine--tRNA ligase (Q9YB39)
- Agathobacter rectalis (strain ATCC 33656 / DSM 3377 / JCM 17463 / KCTC 5835 / VPI 0990) (Eubacterium rectale): argS, Arginine--tRNA ligase (C4ZD15; by sequence model)
- Agrobacterium fabrum (strain C58 / ATCC 33970) (Agrobacterium tumefaciens (strain C58)): argS, Arginine--tRNA ligase (Q8UEP4; by sequence model)
- Albidiferax ferrireducens (strain ATCC BAA-621 / DSM 15236 / T118) (Rhodoferax ferrireducens): argS, Arginine--tRNA ligase (Q220N0; by sequence model)
- Alcanivorax borkumensis (strain ATCC 700651 / DSM 11573 / NCIMB 13689 / SK2): argS, Arginine--tRNA ligase (Q0VMA8; by sequence model)
- Aliarcobacter butzleri (strain RM4018) (Arcobacter butzleri): argS, Arginine--tRNA ligase (A8EWM0; by sequence model)
- Aliivibrio fischeri (strain ATCC 700601 / ES114) (Vibrio fischeri): argS, Arginine--tRNA ligase (Q5E6L2; by sequence model)
- Aliivibrio fischeri (strain MJ11) (Vibrio fischeri): argS, Arginine--tRNA ligase (B5FC42; by sequence model)
- Aliivibrio salmonicida (strain LFI1238) (Vibrio salmonicida (strain LFI1238)): argS, Arginine--tRNA ligase (B6EI57; by sequence model)
- Alkaliphilus metalliredigens (strain QYMF): argS, Arginine--tRNA ligase (A6TNX2; by sequence model)
- Alkaliphilus oremlandii (strain OhILAs) (Clostridium oremlandii (strain OhILAs)): argS, Arginine--tRNA ligase (A8MKD9; by sequence model)
- Alteromonas mediterranea (strain DSM 17117 / CIP 110805 / LMG 28347 / Deep ecotype): argS, Arginine--tRNA ligase (B4RU34; by sequence model)
- Amoebophilus asiaticus (strain 5a2): argS, Arginine--tRNA ligase (B3ERZ8; by sequence model)
- Anaeromyxobacter dehalogenans (strain 2CP-C): argS, Arginine--tRNA ligase (Q2II14; by sequence model)
- Anaeromyxobacter dehalogenans (strain ATCC BAA-258 / DSM 21875 / 2CP-1): argS, Arginine--tRNA ligase (B8JBE2; by sequence model)
- Anaeromyxobacter sp. (strain Fw109-5): argS, Arginine--tRNA ligase (A7HCP4; by sequence model)
- Anaeromyxobacter sp. (strain K): argS, Arginine--tRNA ligase (B4UEJ9; by sequence model)
- Anaplasma marginale (strain St. Maries): argS, Arginine--tRNA ligase (Q5PAM4; by sequence model)
- Anaplasma phagocytophilum (strain HZ): argS, Arginine--tRNA ligase (Q2GK20; by sequence model)
- Anoxybacillus flavithermus (strain DSM 21510 / WK1): argS, Arginine--tRNA ligase (B7GMJ3; by sequence model)
- Aquifex aeolicus (strain VF5): argS, Arginine--tRNA ligase (O67068)
- Arabidopsis thaliana (Mouse-ear cress): EMB1027, Arginine--tRNA ligase, chloroplastic/mitochondrial (O23247; curator inference); At1g66530, Arginine--tRNA ligase, cytoplasmic (Q9C713; curator inference)
- Archaeoglobus fulgidus (strain ATCC 49558 / DSM 4304 / JCM 9628 / NBRC 100126 / VC-16): argS, Arginine--tRNA ligase (O29368)
- Aromatoleum aromaticum (strain DSM 19018 / LMG 30748 / EbN1) (Azoarcus sp. (strain EbN1)): argS, Arginine--tRNA ligase (Q5P3E7; by sequence model)
- Azoarcus olearius: argS, Arginine--tRNA ligase (A1K2E2; by sequence model)
- Azorhizobium caulinodans (strain ATCC 43989 / DSM 5975 / JCM 20966 / LMG 6465 / NBRC 14845 / NCIMB 13405 / ORS 571): argS, Arginine--tRNA ligase (A8I9L7; by sequence model)
- Azotobacter vinelandii (strain DJ / ATCC BAA-1303): argS, Arginine--tRNA ligase (C1DHR7; by sequence model)
- Bacillus anthracis: argS1, Arginine--tRNA ligase 1 (Q81JT7; by sequence model); argS2, Arginine--tRNA ligase 2 (Q81R81)
- Bacillus cereus (strain ATCC 10987 / NRS 248): argS, Arginine--tRNA ligase (Q72X85; by sequence model)
- Bacillus cereus (strain ATCC 14579 / DSM 31 / CCUG 7414 / JCM 2152 / NBRC 15305 / NCIMB 9373 / NCTC 2599 / NRRL B-3711): argS, Arginine--tRNA ligase (Q814Q8; by sequence model)
- Bacillus cereus (strain ZK / E33L): argS2, Arginine--tRNA ligase 2 (Q630N6; by sequence model); argS1, Arginine--tRNA ligase 1 (Q63C01; by sequence model)
- Bacillus licheniformis (strain ATCC 14580 / DSM 13 / JCM 2505 / CCUG 7422 / NBRC 12200 / NCIMB 9375 / NCTC 10341 / NRRL NRS-1264 / Gibson 46): argS, Arginine--tRNA ligase (Q65DS9; by sequence model)
- Bacillus pumilus (strain SAFR-032): argS, Arginine--tRNA ligase (A8FIG8; by sequence model)
- Bacillus subtilis (strain 168): argS, Arginine--tRNA ligase (P46906)
- Bacillus thuringiensis subsp. konkukian (strain 97-27): argS2, Arginine--tRNA ligase 2 (Q6HAS1; by sequence model); argS1, Arginine--tRNA ligase 1 (Q6HJF5; by sequence model)
- Bacillus velezensis (strain DSM 23117 / BGSC 10A6 / LMG 26770 / FZB42) (Bacillus amyloliquefaciens subsp. plantarum): argS, Arginine--tRNA ligase (A7Z9V1; by sequence model)
- Bacteroides fragilis (strain ATCC 25285 / DSM 2151 / CCUG 4856 / JCM 11019 / LMG 10263 / NCTC 9343 / Onslow / VPI 2553 / EN-2): argS, Arginine--tRNA ligase (Q5L7Q8; by sequence model)
- Bacteroides fragilis (strain YCH46): argS, Arginine--tRNA ligase (Q64MX8; by sequence model)
- Bacteroides thetaiotaomicron (strain ATCC 29148 / DSM 2079 / JCM 5827 / CCUG 10774 / NCTC 10582 / VPI-5482 / E50): argS, Arginine--tRNA ligase (Q8A3X5; by sequence model)
- Bartonella bacilliformis (strain ATCC 35685 / KC583 / Herrer 020/F12,63): argS, Arginine--tRNA ligase (A1USU3; by sequence model)
- Bartonella henselae (strain ATCC 49882 / DSM 28221 / CCUG 30454 / Houston 1) (Rochalimaea henselae): argS, Arginine--tRNA ligase (Q6G316; by sequence model)
- Bartonella quintana (strain Toulouse) (Rochalimaea quintana): argS, Arginine--tRNA ligase (Q6FZH0; by sequence model)
- Bartonella tribocorum (strain DSM 28219 / CCUG 45778 / CIP 105476 / IBS 506): argS, Arginine--tRNA ligase (A9IVK4; by sequence model)
- Baumannia cicadellinicola subsp. Homalodisca coagulata: argS, Arginine--tRNA ligase (Q1LTI8; by sequence model)
- Bdellovibrio bacteriovorus (strain ATCC 15356 / DSM 50701 / NCIMB 9529 / HD100): argS, Arginine--tRNA ligase (Q6MLI2; by sequence model)
- Beijerinckia indica subsp. indica (strain ATCC 9039 / DSM 1715 / NCIMB 8712): argS, Arginine--tRNA ligase (B2IJG9; by sequence model)
- Bifidobacterium adolescentis (strain ATCC 15703 / DSM 20083 / NCTC 11814 / E194a): argS, Arginine--tRNA ligase (A1A3B6; by sequence model)
- Bifidobacterium animalis subsp. lactis (strain AD011): argS, Arginine--tRNA ligase (B8DWR0; by sequence model)
- Bifidobacterium longum (strain DJO10A): argS, Arginine--tRNA ligase (B3DPJ1; by sequence model)
- Bifidobacterium longum (strain NCC 2705): argS, Arginine--tRNA ligase (Q8G4V2; by sequence model)
- Bifidobacterium longum subsp. infantis (strain ATCC 15697 / DSM 20088 / JCM 1222 / NCTC 11817 / S12): argS, Arginine--tRNA ligase (B7GNM0; by sequence model)
- Blochmanniella floridana: argS, Arginine--tRNA ligase (Q7VQX7; by sequence model)
- Blochmanniella pennsylvanica (strain BPEN): argS, Arginine--tRNA ligase (Q492L0; by sequence model)
- Bordetella avium (strain 197N): argS, Arginine--tRNA ligase (Q2KTN9; by sequence model)
- Bordetella bronchiseptica (strain ATCC BAA-588 / NCTC 13252 / RB50) (Alcaligenes bronchisepticus): argS, Arginine--tRNA ligase (Q7WDQ0; by sequence model)
- Bordetella parapertussis (strain 12822 / ATCC BAA-587 / NCTC 13253): argS, Arginine--tRNA ligase (Q7W2Q2; by sequence model)
- Bordetella pertussis (strain Tohama I / ATCC BAA-589 / NCTC 13251): argS, Arginine--tRNA ligase (Q7W0K0; by sequence model)
- Bordetella petrii (strain ATCC BAA-461 / DSM 12804 / CCUG 43448 / CIP 107267 / Se-1111R): argS, Arginine--tRNA ligase (A9HVX4; by sequence model)
- Borrelia duttonii (strain Ly): argS, Arginine--tRNA ligase (B5RME6; by sequence model)
- Borrelia garinii subsp. bavariensis (strain ATCC BAA-2496 / DSM 23469 / PBi) (Borreliella bavariensis): argS, Arginine--tRNA ligase (Q660S8; by sequence model)
- Borrelia hermsii (strain HS1 / DAH): argS, Arginine--tRNA ligase (B2S0U2; by sequence model)
- Borrelia recurrentis (strain A1): argS, Arginine--tRNA ligase (B5RPU2; by sequence model)
- Borrelia turicatae (strain 91E135): argS, Arginine--tRNA ligase (A1R025; by sequence model)
- Borreliella afzelii (strain PKo) (Borrelia afzelii): argS, Arginine--tRNA ligase (Q0SMR4; by sequence model)
- Borreliella burgdorferi (strain ATCC 35210 / DSM 4680 / CIP 102532 / B31) (Borrelia burgdorferi): argS, Arginine--tRNA ligase (O51540)
- Bos taurus (Bovine): RARS1, Arginine--tRNA ligase, cytoplasmic (A7YW98; by similarity); RARS2, Probable arginine--tRNA ligase, mitochondrial (Q0P5H7; by similarity)
- Brachyspira hyodysenteriae (strain ATCC 49526 / WA1): argS, Arginine--tRNA ligase (C0R2B0; by sequence model)
- Bradyrhizobium sp. (strain BTAi1 / ATCC BAA-1182): argS, Arginine--tRNA ligase (A5EJW7; by sequence model)
- Bradyrhizobium sp. (strain ORS 278): argS, Arginine--tRNA ligase (A4YV78; by sequence model)
- Brucella abortus (strain 2308): argS, Arginine--tRNA ligase (Q2YNJ9; by sequence model)
- Brucella abortus (strain S19): argS, Arginine--tRNA ligase (B2S5B0; by sequence model)
- Brucella abortus biovar 1 (strain 9-941): argS, Arginine--tRNA ligase (Q57DN0; by sequence model)
- Brucella anthropi (strain ATCC 49188 / DSM 6882 / CCUG 24695 / JCM 21032 / LMG 3331 / NBRC 15819 / NCTC 12168 / Alc 37) (Ochrobactrum anthropi): argS, Arginine--tRNA ligase (A6X1G1; by sequence model)
- Brucella canis (strain ATCC 23365 / NCTC 10854 / RM-666): argS, Arginine--tRNA ligase (A9MAQ0; by sequence model)
- Brucella melitensis biotype 1 (strain ATCC 23456 / CCUG 17765 / NCTC 10094 / 16M): argS, Arginine--tRNA ligase (Q8YGR9; by sequence model)
- Brucella melitensis biotype 2 (strain ATCC 23457): argS, Arginine--tRNA ligase (C0RIL0; by sequence model)
- Brucella ovis (strain ATCC 25840 / 63/290 / NCTC 10512): argS, Arginine--tRNA ligase (A5VQ54; by sequence model)
- Brucella suis (strain ATCC 23445 / NCTC 10510): argS, Arginine--tRNA ligase (B0CLK2; by sequence model)
- Brucella suis biovar 1 (strain 1330): argS, Arginine--tRNA ligase (Q8G146; by sequence model)
- Buchnera aphidicola subsp. Acyrthosiphon pisum (strain 5A): argS, Arginine--tRNA ligase (B8D940; by sequence model)
- Buchnera aphidicola subsp. Acyrthosiphon pisum (strain APS) (Acyrthosiphon pisum symbiotic bacterium): argS, Arginine--tRNA ligase (Q44683)
- Buchnera aphidicola subsp. Acyrthosiphon pisum (strain Tuc7): argS, Arginine--tRNA ligase (B8D7E4; by sequence model)
- Buchnera aphidicola subsp. Baizongia pistaciae (strain Bp): argS, Arginine--tRNA ligase (P59483; by sequence model)
- Buchnera aphidicola subsp. Cinara cedri (strain Cc): argS, Arginine--tRNA ligase (Q057S1; by sequence model)
- Buchnera aphidicola subsp. Schizaphis graminum (strain Sg): argS, Arginine--tRNA ligase (Q08888)
- Burkholderia ambifaria (strain ATCC BAA-244 / DSM 16087 / CCUG 44356 / LMG 19182 / AMMD) (Burkholderia cepacia (strain AMMD)): argS, Arginine--tRNA ligase (Q0BBE9; by sequence model)
- Burkholderia ambifaria (strain MC40-6): argS, Arginine--tRNA ligase (B1YNQ7; by sequence model)
- Burkholderia cenocepacia (strain ATCC BAA-245 / DSM 16553 / LMG 16656 / NCTC 13227 / J2315 / CF5610) (Burkholderia cepacia (strain J2315)): argS, Arginine--tRNA ligase (B4E9M9; by sequence model)
- Burkholderia cenocepacia (strain HI2424): argS, Arginine--tRNA ligase (A0KAZ0; by sequence model)
- Burkholderia lata (strain ATCC 17760 / DSM 23089 / LMG 22485 / NCIMB 9086 / R18194 / 383): argS, Arginine--tRNA ligase (Q39CG0; by sequence model)
- Burkholderia mallei (strain ATCC 23344): argS, Arginine--tRNA ligase (Q62MY7; by sequence model)
- Burkholderia mallei (strain NCTC 10229): argS, Arginine--tRNA ligase (A2S7P3; by sequence model)
- Burkholderia mallei (strain NCTC 10247): argS, Arginine--tRNA ligase (A3MNI3; by sequence model)
- Burkholderia mallei (strain SAVP1): argS, Arginine--tRNA ligase (A1V839; by sequence model)
- Burkholderia multivorans (strain ATCC 17616 / 249): argS, Arginine--tRNA ligase (A9AE58; by sequence model)
- Burkholderia orbicola (strain AU 1054): argS, Arginine--tRNA ligase (Q1BT49; by sequence model)
- Burkholderia orbicola (strain MC0-3): argS, Arginine--tRNA ligase (B1JZC6; by sequence model)
- Burkholderia pseudomallei (strain 1106a): argS, Arginine--tRNA ligase (A3NQU2; by sequence model)
- Burkholderia pseudomallei (strain 1710b): argS, Arginine--tRNA ligase (Q3JWP7; by sequence model)
- Burkholderia pseudomallei (strain 668): argS, Arginine--tRNA ligase (A3N542; by sequence model)
- Burkholderia pseudomallei (strain K96243): argS, Arginine--tRNA ligase (Q63Y06; by sequence model)
- Burkholderia thailandensis (strain ATCC 700388 / DSM 13276 / CCUG 48851 / CIP 106301 / E264): argS, Arginine--tRNA ligase (Q2T1N6; by sequence model)
- Burkholderia vietnamiensis (strain G4 / LMG 22486) (Burkholderia cepacia (strain R1808)): argS, Arginine--tRNA ligase (A4JIA2; by sequence model)
- Caenorhabditis elegans: rars-1, Probable arginine--tRNA ligase, cytoplasmic (Q19825; by similarity)
- Caldanaerobacter subterraneus subsp. tengcongensis (strain DSM 15242 / JCM 11007 / NBRC 100824 / MB4) (Thermoanaerobacter tengcongensis): argS, Arginine--tRNA ligase (Q8R786)
- Campylobacter concisus (strain 13826): argS, Arginine--tRNA ligase (A7ZF21; by sequence model)
- Campylobacter curvus (strain 525.92): argS, Arginine--tRNA ligase (A7GWS5; by sequence model)
- Campylobacter fetus subsp. fetus (strain 82-40): argS, Arginine--tRNA ligase (A0RQU0; by sequence model)
- Campylobacter jejuni (strain RM1221): argS, Arginine--tRNA ligase (Q5HTT9; by sequence model)
- Campylobacter jejuni subsp. doylei (strain ATCC BAA-1458 / RM4099 / 269.97): argS, Arginine--tRNA ligase (A7H2J9; by sequence model)
- Campylobacter jejuni subsp. jejuni serotype O:2 (strain ATCC 700819 / NCTC 11168): argS, Arginine--tRNA ligase (Q9PNC0; by sequence model)
- Campylobacter jejuni subsp. jejuni serotype O:23/36 (strain 81-176): argS, Arginine--tRNA ligase (A1W0F9; by sequence model)
- Campylobacter jejuni subsp. jejuni serotype O:6 (strain 81116 / NCTC 11828): argS, Arginine--tRNA ligase (A8FMN1; by sequence model)
- Campylobacter lari (strain RM2100 / D67 / ATCC BAA-1060): argS, Arginine--tRNA ligase (B9KCX0; by sequence model)
- Carboxydothermus hydrogenoformans (strain ATCC BAA-161 / DSM 6008 / Z-2901): argS, Arginine--tRNA ligase (Q3AFT8; by sequence model)
- Caulobacter sp. (strain K31): argS, Arginine--tRNA ligase (B0T019; by sequence model)
- Caulobacter vibrioides (strain ATCC 19089 / CIP 103742 / CB 15) (Caulobacter crescentus): argS, Arginine--tRNA ligase (Q9A347; by sequence model)
- Caulobacter vibrioides (strain NA1000 / CB15N) (Caulobacter crescentus): argS, Arginine--tRNA ligase (B8H4W0; by sequence model)
- Cellvibrio japonicus (strain Ueda107) (Pseudomonas fluorescens subsp. cellulosa): argS, Arginine--tRNA ligase (B3PKE3; by sequence model)
- Cereibacter sphaeroides (strain ATCC 17023 / DSM 158 / JCM 6121 / CCUG 31486 / LMG 2827 / NBRC 12203 / NCIMB 8253 / ATH 2.4.1.) (Rhodobacter sphaeroides): argS, Arginine--tRNA ligase (Q3J281; by sequence model)
- Cereibacter sphaeroides (strain ATCC 17025 / ATH 2.4.3) (Rhodobacter sphaeroides): argS, Arginine--tRNA ligase (A4WQZ1; by sequence model)
- Cereibacter sphaeroides (strain ATCC 17029 / ATH 2.4.9) (Rhodobacter sphaeroides): argS, Arginine--tRNA ligase (A3PK32; by sequence model)
- Cereibacter sphaeroides (strain KD131 / KCTC 12085) (Rhodobacter sphaeroides): argS, Arginine--tRNA ligase (B9KSX6; by sequence model)
- Chelativorans sp. (strain BNC1): argS, Arginine--tRNA ligase (Q11HB8; by sequence model)
- Chlamydia abortus (strain DSM 27085 / S26/3) (Chlamydophila abortus): argS, Arginine--tRNA ligase (Q5L6U4; by sequence model)
- Chlamydia caviae (strain ATCC VR-813 / DSM 19441 / 03DC25 / GPIC) (Chlamydophila caviae): argS, Arginine--tRNA ligase (Q824H4; by sequence model)
- Chlamydia felis (strain Fe/C-56) (Chlamydophila felis): argS, Arginine--tRNA ligase (Q253D1; by sequence model)
- Chlamydia muridarum (strain MoPn / Nigg): argS, Arginine--tRNA ligase (Q9PJT8)
- Chlamydia pneumoniae (Chlamydophila pneumoniae): argS, Arginine--tRNA ligase (Q9Z7Y3)
- Chlamydia trachomatis serovar A (strain ATCC VR-571B / DSM 19440 / HAR-13): argS, Arginine--tRNA ligase (Q3KLP4; by sequence model)
- Chlamydia trachomatis serovar D (strain ATCC VR-885 / DSM 19411 / UW-3/Cx): argS, Arginine--tRNA ligase (O84460)
- Chlorobaculum parvum (strain DSM 263 / NCIMB 8327) (Chlorobium vibrioforme subsp. thiosulfatophilum): argS, Arginine--tRNA ligase (B3QLU7; by sequence model)
- Chlorobaculum tepidum (strain ATCC 49652 / DSM 12025 / NBRC 103806 / TLS) (Chlorobium tepidum): argS, Arginine--tRNA ligase (Q8KGF3; by sequence model)
- Chlorobium chlorochromatii (strain CaD3): argS, Arginine--tRNA ligase (Q3ANY2; by sequence model)
- Chlorobium limicola (strain DSM 245 / NBRC 103803 / 6330): argS, Arginine--tRNA ligase (B3EIJ1; by sequence model)
- Chlorobium luteolum (strain DSM 273 / BCRC 81028 / 2530) (Pelodictyon luteolum): argS, Arginine--tRNA ligase (Q3B147; by sequence model)
- Chlorobium phaeobacteroides (strain BS1): argS, Arginine--tRNA ligase (B3EQ83; by sequence model)
- Chlorobium phaeobacteroides (strain DSM 266 / SMG 266 / 2430): argS, Arginine--tRNA ligase (A1BJV9; by sequence model)
- Chlorobium phaeovibrioides (strain DSM 265 / 1930) (Prosthecochloris vibrioformis (strain DSM 265)): argS, Arginine--tRNA ligase (A4SGY3; by sequence model)
- Chloroflexus aggregans (strain MD-66 / DSM 9485): argS, Arginine--tRNA ligase (B8G4J9; by sequence model)
- Chloroflexus aurantiacus (strain ATCC 29364 / DSM 637 / Y-400-fl): argS, Arginine--tRNA ligase (B9LGY2; by sequence model)
- Chloroflexus aurantiacus (strain ATCC 29366 / DSM 635 / J-10-fl): argS, Arginine--tRNA ligase (A9WEH7; by sequence model)
- Chromobacterium violaceum (strain ATCC 12472 / DSM 30191 / JCM 1249 / CCUG 213 / NBRC 12614 / NCIMB 9131 / NCTC 9757 / MK): argS, Arginine--tRNA ligase (Q7NWM1; by sequence model)
- Chromohalobacter israelensis (strain ATCC BAA-138 / DSM 3043 / CIP 106854 / NCIMB 13768 / 1H11) (Chromohalobacter salexigens): argS, Arginine--tRNA ligase (Q1QZZ4; by sequence model)
- Citrifermentans bemidjiense (strain ATCC BAA-1014 / DSM 16622 / JCM 12645 / Bem) (Geobacter bemidjiensis): argS, Arginine--tRNA ligase (B5EEF0; by sequence model)
- Citrobacter koseri (strain ATCC BAA-895 / CDC 4225-83 / SGSC4696): argS, Arginine--tRNA ligase (A8AFG5; by sequence model)
- Clavibacter sepedonicus (Clavibacter michiganensis subsp. sepedonicus): argS, Arginine--tRNA ligase (B0RAP7; by sequence model)
- Clostridioides difficile (strain 630) (Peptoclostridium difficile): argS, Arginine--tRNA ligase (Q189Q7; by sequence model)
- Clostridium acetobutylicum (strain ATCC 824 / DSM 792 / JCM 1419 / IAM 19013 / LMG 5710 / NBRC 13948 / NRRL B-527 / VKM B-1787 / 2291 / W): argS, Arginine--tRNA ligase (Q97K78; by sequence model)
- Clostridium beijerinckii (strain ATCC 51743 / NCIMB 8052) (Clostridium acetobutylicum): argS, Arginine--tRNA ligase (A6LS73; by sequence model)
- Clostridium botulinum (strain 657 / Type Ba4): argS, Arginine--tRNA ligase (C3KSZ0; by sequence model)
- Clostridium botulinum (strain ATCC 19397 / Type A): argS, Arginine--tRNA ligase (A7FSW7; by sequence model)
- Clostridium botulinum (strain Alaska E43 / Type E3): argS, Arginine--tRNA ligase (B2UW74; by sequence model)
- Clostridium botulinum (strain Hall / ATCC 3502 / NCTC 13319 / Type A): argS, Arginine--tRNA ligase (A5I0R5; by sequence model)
- Clostridium botulinum (strain Kyoto / Type A2): argS, Arginine--tRNA ligase (C1FK28; by sequence model)
- Clostridium botulinum (strain Langeland / NCTC 10281 / Type F): argS, Arginine--tRNA ligase (A7GCB9; by sequence model)
- Clostridium botulinum (strain Loch Maree / Type A3): argS, Arginine--tRNA ligase (B1KYT1; by sequence model)
- Clostridium botulinum (strain Okra / Type B1): argS, Arginine--tRNA ligase (B1IIE6; by sequence model)
- Clostridium kluyveri (strain ATCC 8527 / DSM 555 / NBRC 12016 / NCIMB 10680 / K1): argS, Arginine--tRNA ligase (A5N8F9; by sequence model)
- Clostridium kluyveri (strain NBRC 12016): argS, Arginine--tRNA ligase (B9E1W5; by sequence model)
- Clostridium perfringens (strain 13 / Type A): argS, Arginine--tRNA ligase (Q8XJU2; by sequence model)
- Clostridium tetani (strain Massachusetts / E88): argS, Arginine--tRNA ligase (Q896N5; by sequence model)
- Colwellia psychrerythraea (strain 34H / ATCC BAA-681) (Vibrio psychroerythus): argS, Arginine--tRNA ligase (Q487B1; by sequence model)
- Corynebacterium aurimucosum (strain ATCC 700975 / DSM 44827 / CIP 107346 / CN-1) (Corynebacterium nigricans): argS, Arginine--tRNA ligase (C3PFN8; by sequence model)
- Corynebacterium diphtheriae (strain ATCC 700971 / NCTC 13129 / Biotype gravis): argS, Arginine--tRNA ligase (Q6NHU6; by sequence model)
- Corynebacterium efficiens (strain DSM 44549 / YS-314 / AJ 12310 / JCM 11189 / NBRC 100395): argS, Arginine--tRNA ligase (Q8FQ57; by sequence model)
- Corynebacterium glutamicum (strain ATCC 13032 / DSM 20300 / JCM 1318 / BCRC 11384 / CCUG 27702 / LMG 3730 / NBRC 12168 / NCIMB 10025 / NRRL B-2784 / 534): argS, Arginine--tRNA ligase (P35868)
- Corynebacterium glutamicum (strain R): argS, Arginine--tRNA ligase (A4QDE1; by sequence model)
- Corynebacterium jeikeium (strain K411): argS, Arginine--tRNA ligase (Q4JUI1; by sequence model)
- Coxiella burnetii (strain CbuG_Q212) (Coxiella burnetii (strain Q212)): argS, Arginine--tRNA ligase (B6J3D4; by sequence model)
- Coxiella burnetii (strain CbuK_Q154) (Coxiella burnetii (strain Q154)): argS, Arginine--tRNA ligase (B6J667; by sequence model)
- Coxiella burnetii (strain Dugway 5J108-111): argS, Arginine--tRNA ligase (A9KH27; by sequence model)
- Coxiella burnetii (strain RSA 331 / Henzerling II): argS, Arginine--tRNA ligase (A9N9G2; by sequence model)
- Coxiella burnetii (strain RSA 493 / Nine Mile phase I): argS, Arginine--tRNA ligase (Q83A98; by sequence model)
- Cricetulus griseus (Chinese hamster) (Cricetulus barabensis griseus): RARS1, Arginine--tRNA ligase, cytoplasmic (P37880; by similarity)
- Crocosphaera subtropica (strain ATCC 51142 / BH68) (Cyanothece sp. (strain ATCC 51142)): argS, Arginine--tRNA ligase (B1X0N5; by sequence model)
- Cronobacter sakazakii (strain ATCC BAA-894) (Enterobacter sakazakii): argS, Arginine--tRNA ligase (A7MEC0; by sequence model)
- Cupriavidus metallidurans (strain ATCC 43123 / DSM 2839 / NBRC 102507 / CH34) (Ralstonia metallidurans): argS, Arginine--tRNA ligase (Q1LS94; by sequence model)
- Cupriavidus necator (strain ATCC 17699 / DSM 428 / KCTC 22496 / NCIMB 10442 / H16 / Stanier 337) (Ralstonia eutropha): argS, Arginine--tRNA ligase (Q0KFB0; by sequence model)
- Cupriavidus pinatubonensis (strain JMP 134 / LMG 1197) (Cupriavidus necator (strain JMP 134)): argS, Arginine--tRNA ligase (Q477C4; by sequence model)
- Cupriavidus taiwanensis (strain DSM 17343 / BCRC 17206 / CCUG 44338 / CIP 107171 / LMG 19424 / R1) (Ralstonia taiwanensis (strain LMG 19424)): argS, Arginine--tRNA ligase (B2AG76; by sequence model)
- Cutibacterium acnes (strain DSM 16379 / KPA171202) (Propionibacterium acnes): argS, Arginine--tRNA ligase (Q6A5X8; by sequence model)
- Cyanothece sp. (strain PCC 7425 / ATCC 29141): argS, Arginine--tRNA ligase (B8HSK8; by sequence model)
- Dechloromonas aromatica (strain RCB): argS, Arginine--tRNA ligase (Q478Y7; by sequence model)
- Dehalococcoides mccartyi (strain ATCC BAA-2100 / JCM 16839 / KCTC 5957 / BAV1): argS, Arginine--tRNA ligase (A5FQ65; by sequence model)
- Dehalococcoides mccartyi (strain ATCC BAA-2266 / KCTC 15142 / 195) (Dehalococcoides ethenogenes (strain 195)): argS, Arginine--tRNA ligase (Q3Z717; by sequence model)
- Dehalococcoides mccartyi (strain CBDB1): argS, Arginine--tRNA ligase (Q3ZYF0; by sequence model)
- Deinococcus radiodurans (strain ATCC 13939 / DSM 20539 / JCM 16871 / CCUG 27074 / LMG 4051 / NBRC 15346 / NCIMB 9279 / VKM B-1422 / R1): argS, Arginine--tRNA ligase (Q9RRC4; by sequence model)
- Delftia acidovorans (strain DSM 14801 / SPH-1): argS, Arginine--tRNA ligase (A9BRF4; by sequence model)
- Desulfatibacillum aliphaticivorans: argS, Arginine--tRNA ligase (B8FCL2; by sequence model)
- Desulfitobacterium hafniense (strain DSM 10664 / DCB-2): argS, Arginine--tRNA ligase (B8FZ89; by sequence model)
- Desulfitobacterium hafniense (strain Y51): argS, Arginine--tRNA ligase (Q24MK7; by sequence model)
- Desulforamulus reducens (strain ATCC BAA-1160 / DSM 100696 / MI-1) (Desulfotomaculum reducens): argS, Arginine--tRNA ligase (A4J9D2; by sequence model)
- Desulforapulum autotrophicum (strain ATCC 43914 / DSM 3382 / VKM B-1955 / HRM2) (Desulfobacterium autotrophicum): argS, Arginine--tRNA ligase (C0QKZ8; by sequence model)
- Desulforudis audaxviator (strain MP104C): argS, Arginine--tRNA ligase (B1I6Q5; by sequence model)
- Desulfosudis oleivorans (strain DSM 6200 / JCM 39069 / Hxd3) (Desulfococcus oleovorans): argS, Arginine--tRNA ligase (A9A099; by sequence model)
- Desulfotalea psychrophila (strain LSv54 / DSM 12343): argS, Arginine--tRNA ligase (Q6AJJ9; by sequence model)
- Desulfovibrio desulfuricans (strain ATCC 27774 / DSM 6949 / MB): argS, Arginine--tRNA ligase (B8IYS4; by sequence model)
- Dichelobacter nodosus (strain VCS1703A): argS, Arginine--tRNA ligase (A5EXU4; by sequence model)
- Dictyostelium discoideum (Social amoeba): argS1, Probable arginine--tRNA ligase, cytoplasmic (Q558Z0; by similarity)
- Drosophila melanogaster (Fruit fly): ArgRS, Probable arginine--tRNA ligase, cytoplasmic (Q9VXN4; by similarity)
- Ectopseudomonas mendocina (strain ymp) (Pseudomonas mendocina): argS, Arginine--tRNA ligase (A4XPN9; by sequence model)
- Edwardsiella ictaluri (strain 93-146): argS, Arginine--tRNA ligase (C5B832; by sequence model)
- Ehrlichia canis (strain Jake): argS, Arginine--tRNA ligase (Q3YRX1; by sequence model)
- Ehrlichia chaffeensis (strain ATCC CRL-10679 / Arkansas): argS, Arginine--tRNA ligase (Q2GGT3; by sequence model)
- Ehrlichia ruminantium (strain Gardel): argS, Arginine--tRNA ligase (Q5FH87; by sequence model)
- Ehrlichia ruminantium (strain Welgevonden): argS, Arginine--tRNA ligase (Q5HB39; by sequence model)
- Ehrlichia sennetsu (strain ATCC VR-367 / Miyayama) (Neorickettsia sennetsu): argS, Arginine--tRNA ligase (Q2GEZ6; by sequence model)
- Elusimicrobium minutum (strain Pei191): argS, Arginine--tRNA ligase (B2KD56; by sequence model)
- Encephalitozoon cuniculi (strain GB-M1) (Microsporidian parasite): ECU08_0550, Arginine--tRNA ligase (Q8SRD8)
- Enterobacter sp. (strain 638): argS, Arginine--tRNA ligase (A4WBN1; by sequence model)
- Enterococcus faecalis (strain ATCC 700802 / V583): argS, Arginine--tRNA ligase (Q831N1; by sequence model)
- Erwinia tasmaniensis (strain DSM 17950 / CFBP 7177 / CIP 109463 / NCPPB 4357 / Et1/99): argS, Arginine--tRNA ligase (B2VJB6; by sequence model)
- Escherichia coli (strain 55989 / EAEC): argS, Arginine--tRNA ligase (B7L7S9; by sequence model)
- Escherichia coli (strain ATCC 8739 / DSM 1576 / NBRC 3972 / NCIMB 8545 / WDCM 00012 / Crooks): argS, Arginine--tRNA ligase (B1J0L2; by sequence model)
- Escherichia coli (strain K12 / DH10B): argS, Arginine--tRNA ligase (B1XHE4; by sequence model)
- Escherichia coli (strain K12 / MC4100 / BW2952): argS, Arginine--tRNA ligase (C4ZQG0; by sequence model)
- Escherichia coli (strain K12): argS, Arginine--tRNA ligase (P11875)
- Escherichia coli (strain SE11): argS, Arginine--tRNA ligase (B6I0S7; by sequence model)
- Escherichia coli (strain SMS-3-5 / SECEC): argS, Arginine--tRNA ligase (B1LCZ5; by sequence model)
- Escherichia coli (strain UTI89 / UPEC): argS, Arginine--tRNA ligase (Q1RAQ8; by sequence model)
- Escherichia coli O127:H6 (strain E2348/69 / EPEC): argS, Arginine--tRNA ligase (B7USQ3; by sequence model)
- Escherichia coli O139:H28 (strain E24377A / ETEC): argS, Arginine--tRNA ligase (A7ZN02; by sequence model)
- Escherichia coli O157:H7: argS, Arginine--tRNA ligase (Q8XCH2; by sequence model)
- Escherichia coli O157:H7 (strain EC4115 / EHEC): argS, Arginine--tRNA ligase (B5YR22; by sequence model)
